Arachidonate metabolism in Cavia porcellus (Guinea pig)

Class: Lipid metabolism

Member: Cytochrome P450 1A2, gene CYP1A2, UniProt Q64391, EC 1.14.14.1, 4.2.1.152
  an organic molecule + reduced [NADPH--hemoprotein reductase] + O2 => an alcohol + oxidized [NADPH--hemoprotein reductase] + H2O + H(+) [RHEA:17149]
  17beta-estradiol + reduced [NADPH--hemoprotein reductase] + O2 => 2-hydroxy-17beta-estradiol + oxidized [NADPH--hemoprotein reductase] + H2O + H(+) [RHEA:47212]
  17beta-estradiol + reduced [NADPH--hemoprotein reductase] + O2 => 4-hydroxy-17beta-estradiol + oxidized [NADPH--hemoprotein reductase] + H2O + H(+) [RHEA:47280]
  estrone + reduced [NADPH--hemoprotein reductase] + O2 => 2-hydroxyestrone + oxidized [NADPH--hemoprotein reductase] + H2O + H(+) [RHEA:47208]
  estrone + reduced [NADPH--hemoprotein reductase] + O2 => 4-hydroxyestrone + oxidized [NADPH--hemoprotein reductase] + H2O + H(+) [RHEA:47292]
  cholesterol + reduced [NADPH--hemoprotein reductase] + O2 => 25-hydroxycholesterol + oxidized [NADPH--hemoprotein reductase] + H2O + H(+) [RHEA:50256]
  all-trans-retinol + reduced [NADPH--hemoprotein reductase] + O2 => all-trans-retinal + oxidized [NADPH--hemoprotein reductase] + 2 H2O + H(+) [RHEA:42092]
  all-trans-retinal + reduced [NADPH--hemoprotein reductase] + O2 => all-trans-retinoate + oxidized [NADPH--hemoprotein reductase] + H2O + 2 H(+) [RHEA:42088]
  (5Z,8Z,11Z,14Z)-eicosatetraenoate + reduced [NADPH--hemoprotein reductase] + O2 => (14R,15S)-epoxy-(5Z,8Z,11Z)-eicosatrienoate + oxidized [NADPH--hemoprotein reductase] + H2O + H(+) [RHEA:49860]
  (5Z,8Z,11Z,14Z)-eicosatetraenoate + reduced [NADPH--hemoprotein reductase] + O2 => (14S,15R)-epoxy-(5Z,8Z,11Z)-eicosatrienoate + oxidized [NADPH--hemoprotein reductase] + H2O + H(+) [RHEA:49856]
  (5Z,8Z,11Z,14Z,17Z)-eicosapentaenoate + reduced [NADPH--hemoprotein reductase] + O2 => (17R,18S)-epoxy-(5Z,8Z,11Z,14Z)-eicosatetraenoate + oxidized [NADPH--hemoprotein reductase] + H2O + H(+) [RHEA:39779]
  (4Z,7Z,10Z,13Z,16Z,19Z)-docosahexaenoate + reduced [NADPH--hemoprotein reductase] + O2 => (19R,20S)-epoxy-(4Z,7Z,10Z,13Z,16Z)-docosapentaenoate + oxidized [NADPH--hemoprotein reductase] + H2O + H(+) [RHEA:52120]
  (5S)-hydroperoxy-(6E,8Z,11Z,14Z)-eicosatetraenoate => 5-oxo-(6E,8Z,11Z,14Z)-eicosatetraenoate + H2O [RHEA:48632]
  (12S)-hydroperoxy-(5Z,8Z,10E,14Z)-eicosatetraenoate => 12-oxo-(5Z,8Z,10E,14Z)-eicosatetraenoate + H2O [RHEA:37947]
  (15S)-hydroperoxy-(5Z,8Z,11Z,13E)-eicosatetraenoate => 15-oxo-(5Z,8Z,11Z,13E)-eicosatetraenoate + H2O [RHEA:48636]
  (13S)-hydroperoxy-(9Z,11E)-octadecadienoate => 13-oxo-(9Z,11E)-octadecadienoate + H2O [RHEA:48716]
  (5Z,8Z,11Z,14Z)-eicosatetraenoate + reduced [NADPH--hemoprotein reductase] + O2 => 13-hydroxy-(5Z,8Z,11Z,14Z)-eicosatetraenoate + oxidized [NADPH--hemoprotein reductase] + H2O + H(+) [RHEA:52292]
  (5Z,8Z,11Z,14Z)-eicosatetraenoate + reduced [NADPH--hemoprotein reductase] + O2 => 19-hydroxy-(5Z,8Z,11Z,14Z)-eicosatetraenoate + oxidized [NADPH--hemoprotein reductase] + H2O + H(+) [RHEA:39759]
  (9Z,12Z)-octadecadienoate + reduced [NADPH--hemoprotein reductase] + O2 => 11-hydroxy-(9Z,12Z)-octadecadienoate + oxidized [NADPH--hemoprotein reductase] + H2O + H(+) [RHEA:52284]
  Cofactors: heme
  Location: Endoplasmic reticulum membrane; Peripheral membrane protein. Microsome membrane; Peripheral membrane protein
  Evidence for the pathway: by similarity
